Inpp5b: innate immunity interactions
Curated in InnateDB. Organism: Mus musculus.

- Stat4 interacts with Inpp5b (transcriptional regulation; Inpp5b dna). chromatin immunoprecipitation array, CD4-positive helper T cell, PMID 19710469